MNXR144125: RXN-9715.c

Reaction: UDP (MNXM1102128) + 7-O-(beta-D-glucosyl)isovitexin (MNXM727233) = UDP-alpha-D-glucose (MNXM1364019) + isovitexin (MNXM732874)
Mass and charge balanced.
Compounds:
- UDP (MNXM1102128; chebi:58223), C9H11N2O12P2, charge -3, SMILES O=C1C=CN([C@@H]2O[C@H](COP(=O)([O-])OP(=O)([O-])[O-])[C@@H](O)[C@H]2O)C(=O)N1
- 7-O-(beta-D-glucosyl)isovitexin (MNXM727233; chebi:75439), C27H30O15, charge 0, SMILES O=C1C=C(C2=CC=C(O)C=C2)OC2=C1C(O)=C([C@@H]1O[C@H](CO)[C@@H](O)[C@H](O)[C@H]1O)C(O[C@@H]1O[C@H](CO)[C@@H](O)[C@H](O)[C@H]1O)=C2
- UDP-alpha-D-glucose (MNXM1364019; chebi:58885), C15H22N2O17P2, charge -2, SMILES O=C1C=CN([C@@H]2O[C@H](COP(=O)([O-])OP(=O)([O-])O[C@H]3O[C@H](CO)[C@@H](O)[C@H](O)[C@H]3O)[C@@H](O)[C@H]2O)C(=O)N1
- isovitexin (MNXM732874; chebi:58447), C21H19O10, charge -1, SMILES O=C1C=C(C2=CC=C(O)C=C2)OC2=C1C(O)=C([C@@H]1O[C@H](CO)[C@@H](O)[C@H](O)[C@H]1O)C([O-])=C2
EC numbers: 2.4.1

The same reaction in each source database:
- MetaCyc RXN-9715: UDP-alpha-D-glucose + isovitexin => isovitexin 7-O-glucoside + UDP
- ModelSEED rxn25782 (RXN-9715.c): Isovitexin + UDP-GLUCOSE = UDP + Saponarin
- ModelSEED rxn37429 (RXN-9715.c.metaexp.CPD-12575): UDP-glucose + Isovitexin = UDP + Saponarin
